# NsrR regulon

Organism: Bacillus subtilis 168
Source: DBTBS 4.1
Positions: relative to the transcription start

NsrR (YhdE) from Nitrosomonas europaea is a nitrite-sensitive transcription repressor of nirK encoding nitrite reductase. (see Beaumont HJ, et al., 2004 (PMID:15458412)

Repressed targets (5):
- hmp: Nakano MM, et al. (2006): RG
Operon nasBCDEF
  - nasD, assimilatory nitrite reductase subunit: Nakano MM, et al. (2006): RG
  - nasE, assimilatory nitrite reductase subunit
  - nasF, uroporphyrin-III C-methyltransferase
Operon narK-fnr
  - fnr, transcriptional regulator of anaerobic metabolism (FNR/CAP family): Nakano MM, et al. (2006): RG

Regulator gene: NO-dependent activator of the ResDE regulon (Fe-S NO binding site)
Factor type: Rrf2 family
Consensus sequence: ATRTATYTtAAAtAtat
